adenine and adenosine salvage II

Organism: Escherichia coli K-12 MG1655
Source: EcoCyc 27.1

Reaction steps:
1. adenosine + H2O => D-ribofuranose + adenine (EC 3.2.2.7; ADENOSINE-NUCLEOSIDASE-RXN)
   enzyme: adenosine nucleosidase, encoded by rihC (b0030); evidence: experimental, PMID 11027694
2. 5-phospho-α-D-ribose 1-diphosphate + adenine => diphosphate + AMP (EC 2.4.2.7; ADENPRIBOSYLTRAN-RXN)
   enzyme: adenine phosphoribosyltransferase, encoded by apt (b0469); cofactors: Mg2+; inhibited by dADP, diphosphate (allosteric), dATP, dAMP, Ca2+, AMP (competitive), a ribonucleoside triphosphate (competitive), ppGpp, ATP, Mg2+ (competitive), diphosphate (competitive), Ba2+, Zn2+; Km 5-phospho-α-D-ribose 1-diphosphate 10 µM, 5-phospho-α-D-ribose 1-diphosphate 125 µM, adenine 1.3 µM, adenine 11 µM; kcat adenine 9.33333 /s; evidence: experimental, PMID 4328693, 4562405, 21111048, 4343167. Note: Various 5' nucleotides inhibit enzymatic activity; ATP, dATP, ADP, dADP, AMP, dAMP, GTP, ITP, XTP, and UTP were tested. Inhibition is competitive with respect to PRPP. 3',5'-cAMP does not inhibit the enzyme significantly [PMID 4328693]; ppGpp shows moderate inhibition of the enzyme [PMID 4343167].

Genes (2): rihC, apt

Identifier: PWY-6605
Synonyms: adenosine nucleosides salvage II
Pathway class: Adenine and Adenosine Salvage
Linked pathways: AMP -> superpathway of adenosine nucleotides de novo biosynthesis II; adenosine -> H+ [out] + adenosine [out] => H+ [in] + adenosine [in] -> adenosine nucleotides degradation II
Evidence: experimental
References: PMID 11027694

Summary:
General Background

Adenosine nucleotides can be synthesized either de novo, or by recycling of the free base adenine and the ribonucleoside adenosine. In the de novo route AMP is synthesized via IMP and adenylo-succinate, which is converted to AMP by the action of adenylosuccinate lyase (see superpathway of adenosine nucleotides de novo biosynthesis II). Note that adenine and adenosine are not produced via the de novo pathway.

However, the distinction between nucleoside degradation and recycling via salvage pathways is not always straightforward. Salvage pathways start with the nucleoside or free base forms and lead to the formation of the nucleotide forms. Degradation pathways usually start with the nucleotide form and end with compounds such as urate, that may lead to production of energy and provision of nitrogen and carbon.

Many organisms including E. coli can recycle adenosine nucleotides by a combination of degradation and salvage pathways. In E. coli the degradation pathways are responsible for the conversion of nucleotides (AMP) to nucleosides (adenosine) (see pathway adenosine nucleotides degradation II) and free bases (adenine) (see pathway adenosine nucleotides degradation III). In the former pathway, adenosine is further degraded to urate. Although radiolabelled carbon experiments have indicated the presence of a uricase that catalyzes the degradation of urate to S-allantoin, no such enzyme has been detected in E. coli [PMID 10986234]. Three variants of salvage pathways for adenosine and adenine found in E. coli are shown in this pathway, pathway adenine and adenosine salvage III and pathway adenine and adenosine salvage V.

Purine salvage pathways also ensure that E. coli mutants that are unable to synthesize the intermediate IMP by the de novo pathways can obtain any purine bases or purine nucleosides that are present in the growth medium.

About This Pathway

The pathway described here is found in both prokaryotic and eukaryotic organisms. In it, the purine nucleoside (adenosine) is first hydrolyzed to D-ribose and the free base (adenine) by nucleoside hydrolase action. The bases are then converted to the mononucleotide form (AMP) by adenine phosphoribosyltransferase, which utilizes 5-phospho-α-D-ribose-1-diphosphate.

As indicated in the links at the beginning of the pathway, exogenous adenosine can be transported into the cell, or endogenous adenosine produced by AMP nucleosidase action may be utilized.

Review: Jensen, K.F., G. Dandanell, B. Hove-Jensen, and M. Willemoes (2008) "Nucleotides, Nucleosides and Nucleobases" EcoSal 3.6.2
